capsule polysaccharide biosynthesis locus of Bacteroides fragilis (PUL0493)

Experimentally studied polysaccharide utilization locus (dbCAN-PUL).
Substrate: capsule polysaccharide
Direction: biosynthesis
Organism: Bacteroides fragilis
Genome: NC_016776.1, 3040104-3055823
Loci: BF638R_2585-BF638R_2598
Evidence: sequence homology analysis, microscopy
PMID: 20829291
CAZyme families: GT2,GT4,GT4,GT0|GT10,GT2
Paper: Twenty-eight divergent polysaccharide loci specifying within- and amongst-strain capsule diversity in three strains of Bacteroides fragilis. 20829291, Microbiology (Reading). 2010 Nov;156(Pt 11):3255-3269. doi: 10.1099/mic.0.042978-0. Epub 2010 Sep 9.

Comparison of the complete genome sequence of Bacteroides fragilis 638R, originally isolated in the USA, was made with two previously sequenced strains isolated in the UK (NCTC 9343) and Japan (YCH46). The presence of 10 loci containing genes associated with polysaccharide (PS) biosynthesis, each including a putative Wzx flippase and Wzy polymerase, was confirmed in all three strains, despite a lack of cross-reactivity between NCTC 9343 and 638R surface PS-specific antibodies by immunolabelling and microscopy. Genomic comparisons revealed an exceptional level of PS biosynthesis locus diversity. Of the 10 divergent PS-associated loci apparent in each strain, none is similar between NCTC 9343 and 638R. YCH46 shares one locus with NCTC 9343, confirmed by mAb labelling, and a second different locus with 638R, making a total of 28 divergent PS biosynthesis loci amongst the three strains. The lack of expression of the phase-variable large capsule (LC) in strain 638R, observed in NCTC 9343, is likely to be due to a point mutation that generates a stop codon within a putative initiating glycosyltransferase, necessary for the expression of the LC in NCTC 9343. Other major sequence differences were observed to arise from different numbers and variety of inserted extra-chromosomal elements, in particular prophages. Extensive horizontal gene transfer has occurred within these strains, despite the presence of a significant number of divergent DNA restriction and modification systems that act to prevent acquisition of foreign DNA. The level of amongst-strain diversity in PS biosynthesis loci is unprecedented.

Genes in order:

BF638R_RS12350, 1-954 (-)
BF638R_RS12355, 1072-1968 (-)
BF638R_RS12360, 1977-2729 (-): CAZyme, GT2_Glycos_transf_2 + GT2
BF638R_RS12365, 2726-3805 (-): CAZyme, GT4
BF638R_RS12370, 3809-4939 (-)
BF638R_RS12375, 5071-6144 (-): CAZyme, GT4
BF638R_RS12380, 6153-7571 (-): transporter, TC 2.A.66.2.23
BF638R_RS12385, 7575-8576 (-): CAZyme, GT0 + GT10
BF638R_RS12390, 8589-9452 (-): CAZyme, GT2_Glycos_transf_2 + GT2
BF638R_RS12395, 9838-11574 (-)
BF638R_RS12400, 11561-12481 (-)
BF638R_RS12405 (rfbG), 12478-13557 (-)
BF638R_RS12410 (rfbF), 13563-14339 (-)
BF638R_RS12415 (rfbH), 14377-15720 (-): signal transduction protein, Aminotran_1_2